A KEGG ortholog group

[Pathways]
Endocytosis (map04144)

[Diseases]
Charcot-Marie-Tooth disease (H00264)

[Functional classification]
KEGG Orthology (KO) > Brite Hierarchies > Protein families: genetic information processing > Membrane trafficking
Membrane trafficking > Endosome - Golgi transport > Arf GTPases and associated proteins > Arf GTPase associated proteins

This ortholog is Golgi-specific brefeldin A-resistance guanine nucleotide exchange factor 1.
KEGG ortholog K18443
Symbol: GBF1

[Genes in model organisms]
Homo sapiens (human): GBF1
Mus musculus (house mouse): Gbf1
Drosophila melanogaster (fruit fly): garz
Caenorhabditis elegans (nematode): gbf-1
Saccharomyces cerevisiae (budding yeast): GEA2, GEA1
Arabidopsis thaliana (thale cress): GN, GNL2, GNL1
Rattus norvegicus (rat): Gbf1
Danio rerio (zebrafish): gbf1
Schizosaccharomyces pombe (fission yeast): gea1
Oryza sativa japonica (Japanese rice): 4329190, 4334954, 9271296

[Cross-references]
GO: 0005085

[References]
Lowery J et al. The Sec7 guanine nucleotide exchange factor GBF1 regulates membrane recruitment of BIG1 and BIG2 guanine nucleotide exchange factors to the trans-Golgi network (TGN). J Biol Chem 288:11532-45 (2013) doi:10.1074/jbc.M112.438481
